Organism: Pseudoalteromonas atlantica (strain T6c / ATCC BAA-1087)

Sub-pathway: GMP from XMP (L-Gln route)
Step 1 of 1: GMP synthase [glutamine-hydrolyzing], gene guaA (Patl_3119), UniProt Q15R63, EC 6.3.5.2
  XMP + L-glutamine + ATP + H2O = GMP + L-glutamate + AMP + diphosphate + 2 H(+) [RHEA:11680]
  Evidence for the pathway: by sequence model

Pathway: GMP biosynthesis (purine metabolism) in Pseudoalteromonas atlantica (strain T6c / ATCC BAA-1087).
